octylmethoxycinnamate
Mus musculus, Comparative Toxicogenomics Database, MeSH C118580

Interactions in context:
- octylmethoxycinnamate binds to and results in increased activity of AHR protein (PMID 27633901)
- octylmethoxycinnamate promotes the reaction [6-formylindolo(3,2-b)carbazole results in increased expression of CYP1A1 mRNA] (PMID 32603427)
- octylmethoxycinnamate promotes the reaction [6-formylindolo(3,2-b)carbazole results in increased expression of CYP1B1 mRNA] (PMID 32603427)
